MNXR204988: reaction in the MetaNetX namespace

Reaction: GQ1b [side 1] = GQ1b [side 2]
Mass and charge balanced. Transport between compartments.
Compounds:
- GQ1b (MNXM1564001; vmhM:gq1b_hs), C89H143N6O55*, charge -4, SMILES [*]C(=O)N[C@@H](CO[C@@H]1O[C@H](CO)[C@@H](O[C@@H]2O[C@H](CO)[C@H](O[C@@H]3O[C@H](CO)[C@H](O)[C@H](O[C@@H]4O[C@H](CO)[C@H](O)[C@H](O[C@]5(C(=O)[O-])C[C@H](O)[C@@H](NC(C)=O)C([C@H](O)[C@@H](CO)O[C@]6(C(=O)[O-])C[C@H](O)[C@@H](NC(C)=O)C([C@H](O)[C@H](O)CO)O6)O5)[C@H]4O)[C@H]3NC(C)=O)[C@H](O[C@]3(C(=O)[O-])C[C@H](O)[C@@H](NC(C)=O)C([C@H](O)[C@@H](CO)O[C@]4(C(=O)[O-])C[C@H](O)[C@@H](NC(C)=O)C([C@H](O)[C@H](O)CO)O4)O3)[C@H]2O)[C@H](O)[C@H]1O)[C@H](O)/C=C/CCCCCCCCCCCCC

The same reaction in each source database:
- VMH GQ1Bte: GQ1b [cytosol] => GQ1b [extracellular]
- VMH GQ1Btg: GQ1b [cytosol] => GQ1b [Golgi]
